Category: cell-cell junction
Organism: Homo sapiens
Source: GO Intercell, mainclass

Members (530):
ABCB11, ABCB4, ABCC2, ABI2, ACTB, ACTG1, ACTN1, ACTR3, ADAM10, ADAM15, ADAM17, ADCYAP1R1, ADD1, ADD3, ADGRB1, ADGRL3, AFDN, AHI1, AHNAK, AJAP1, AJM1, AJUBA, AKAP6, AKT1, ALOX15B, AMOT, AMOTL1, AMOTL2, AMTN, ANK2, ANK3, ANKRD23, ANXA1, ANXA2, AOC1, APC, APOLD1, AQP3, AQP7, ARHGAP17, ARHGAP24, ARHGEF2, ARHGEF6, ARVCF, ASB17, ASH1L, ATP1A2, ATP1B1, B4GALT1, BAIAP2
BAIAP2L1, BAIAP2L2, BLOC1S6, BMPR2, C1QTNF5, CADM1, CADM3, CADM4, CALB2, CAMSAP3, CASK, CAV3, CCDC85A, CCDC85B, CCDC85C, CCDC88C, CCN3, CCND1, CD2, CD2AP, CD3E, CD53, CD99L2, CDC42, CDC42BPA, CDC42BPB, CDC42EP1, CDC42EP4, CDCA3, CDH1, CDH10, CDH11, CDH12, CDH13, CDH15, CDH17, CDH18, CDH19, CDH2, CDH20, CDH22, CDH24, CDH26, CDH3, CDH4, CDH5, CDH6, CDH7, CDH8, CDH9
CDHR2, CDHR3, CDK4, CDSN, CEACAM1, CELSR1, CELSR2, CELSR3, CFL1, CGN, CGNL1, CLDN1, CLDN10, CLDN11, CLDN12, CLDN14, CLDN15, CLDN16, CLDN17, CLDN18, CLDN19, CLDN2, CLDN20, CLDN22, CLDN23, CLDN24, CLDN25, CLDN3, CLDN34, CLDN4, CLDN5, CLDN6, CLDN7, CLDN8, CLDN9, CLDND1, CLIC4, CLMP, CNKSR1, CNN2, CNN3, CNTNAP1, CNTNAP2, COL17A1, CORO1A, CRB1, CRB2, CRB3, CSK, CTNNA1
CTNNA2, CTNNA3, CTNNB1, CTNND1, CTNND2, CXADR, CYTH1, CYTH2, CYTH3, DAG1, DBN1, DCHS2, DDX6, DES, DLG1, DLG2, DLG3, DLG4, DLG5, DLL1, DNMBP, DPP4, DSC1, DSC2, DSC3, DSG1, DSG2, DSG3, DSG4, DSP, ECT2, EFNA5, EFNB2, EHD4, EIF4G2, EPB41L3, EPB41L4B, EPB41L5, EPCAM, EPHA2, EPHA4, EPPK1, ESAM, EVPL, EZR, F11R, FAT1, FAT2, FAT3, FAT4
FBF1, FER, FERMT2, FGF13, FGFR4, FGFRL1, FHOD1, FLCN, FLNA, FLOT1, FLOT2, FLRT1, FLRT2, FLRT3, FMN1, FRMD4A, FRMD4B, FRMD5, FRMD6, FRMPD2, FRS2, FSCN1, FXYD1, FZD4, FZD5, GAB1, GJA1, GJA10, GJA3, GJA4, GJA5, GJA8, GJA9, GJB1, GJB2, GJB3, GJB4, GJB5, GJB6, GJB7, GJC1, GJC2, GJC3, GJD2, GJD3, GJD4, GJE1, GRB2, GRHL2, GRIA1
HEG1, HEPACAM, HMCN1, HPN, IGSF11, IGSF5, ILDR1, ILDR2, IQGAP1, IQGAP3, ITGA5, ITGB1, ITGB3, ITK, JAG1, JAM2, JAM3, JAML, JCAD, JUP, KAZN, KCNA2, KCNA5, KCNJ2, KIAA1210, KIFC3, KIRREL1, KIRREL2, KIRREL3, KIT, KLHL24, KRIT1, KRT18, KRT8, LAMA1, LAMA3, LAT, LCK, LCP2, LDB3, LIMD1, LIMS1, LIMS2, LIN7A, LIN7B, LIN7C, LLGL1, LLGL2, LRRC7, LSR
LUZP1, LYN, MAGI1, MAGI2, MAGI3, MAP2K2, MAP3K1, MAPK15, MARVELD2, MARVELD3, MICALL1, MICALL2, MLC1, MPDZ, MPP1, MPP2, MPP3, MPP4, MPP7, MSN, MTDH, MXRA8, MYADM, MYH1, MYH2, MYH9, MYO1E, NCK1, NDRG1, NECTIN1, NECTIN2, NECTIN3, NECTIN4, NEXN, NF2, NFASC, NGFR, NHERF4, NHS, NIBAN2, NOTCH1, NPHP1, NPHP4, NPHS1, NPHS2, NRAP, OBSL1, OCEL1, OCLN, OPALIN
P2RX7, PACSIN2, PAK1, PAK2, PAK4, PALS1, PALS2, PANX1, PANX3, PARD3, PARD3B, PARD6A, PARD6B, PARD6G, PARK7, PATJ, PCDH1, PCDH12, PCDH9, PCDHA10, PCDHGA12, PDCD6IP, PDLIM1, PDLIM2, PDLIM3, PDLIM4, PDLIM5, PDLIM7, PDXP, PDZD11, PDZD2, PECAM1, PERP, PGM5, PIK3CA, PIK3R1, PIP5K1C, PKD2, PKN2, PKP1, PKP2, PKP3, PKP4, PLEKHA7, PLEKHG4B, PLEKHG5, PLPP3, PLXDC1, PMP22, PNN
PODXL, POF1B, POLDIP2, POPDC1, PPL, PPP1CA, PPP1R9B, PRICKLE4, PRKCD, PRKCG, PRKCH, PRKCI, PRKCZ, PRKD1, PTK7, PTPN6, PTPRJ, PTPRK, PTPRM, PTPRU, PVR, PXN, RAB10, RAB13, RANGRF, RAP1B, RAP2B, RAP2C, RAPGEF2, RASIP1, RDX, RHO, RHOA, RIGI, RND1, RPGRIP1L, S100A11, SAPCD2, SCN1A, SCN1B, SCN4B, SCN5A, SCRIB, SDCBP, SDCCAG8, SGCA, SGSM3, SH3BP1, SH3KBP1, SHROOM1
SHROOM2, SHROOM3, SHROOM4, SIPA1L3, SIRT2, SKAP1, SLC2A1, SLC2A2, SLC31A1, SLC8A1, SLC9A1, SMAD7, SNAP23, SORBS1, SPECC1L, SPTBN2, SPTBN4, SRC, SSX2IP, STARD10, STEAP1, STRN, STX3, STXBP6, SV2A, SYMPK, SYNM, SYNPO, TBCD, TCHP, TEK, TGFBR1, THEMIS, TIAM1, TJAP1, TJP1, TJP2, TJP3, TLN1, TMEM114, TMEM204, TMEM47, TMEM65, TMOD3, TNK2, TNKS1BP1, TRAF4, TRIM29, TRPC4, TRPC6
TRPV4, TSPAN33, TWF1, UBA1, UBN1, USP53, VAMP5, VANGL2, VAPA, VASP, VAV1, VCL, VEGFA, VEZT, VSIG10, VSIG10L2, WAS, WASF2, WDR1, WNK3, WNK4, WTIP, WWTR1, XIRP1, XIRP2, YAP1, YBX3, YWHAH, ZAP70, ZYX